Regulon: Lysine regulon
Organism: Shewanella sp MR-4
Source: RegPrecise 3
Regulator type: RNA regulatory element
Size: 3 genes in 2 operons
Method: comparative genomics reconstruction; positions are relative to the first gene's start codon
Biological process: Lysine biosynthesis
Effector: Lysine
Regulator family: RF00168
Regulog: Lysine - Shewanellaceae

Regulated operons:
- lysC-dapA. Element: GGAACAGAAGAGGAG... at -317 (score 85.2). Genes: lysC (Shewmr4_0653): Aspartokinase (EC 2.7.2.4); dapA (Shewmr4_0654): Dihydrodipicolinate synthase (EC 4.2.1.52).
- lysW. Element: TTAGAAGTAGAGGCG... at -275 (score 124.8). Genes: lysW (Shewmr4_1354): Predicted lysine transporter, NhaC family.
